Organism: Xanthomonas euvesicatoria pv. vesicatoria (strain 85-10) (Xanthomonas campestris pv. vesicatoria)

Sub-pathway: riboflavin from 2-hydroxy-3-oxobutyl phosphate and 5-amino-6-(D-ribitylamino)uracil
Step 1 of 2: 6,7-dimethyl-8-ribityllumazine synthase, gene ribH (XCV0802), UniProt Q3BXI0, EC 2.5.1.78
  (2S)-2-hydroxy-3-oxobutyl phosphate + 5-amino-6-(D-ribitylamino)uracil = 6,7-dimethyl-8-(1-D-ribityl)lumazine + phosphate + 2 H2O + H(+) [RHEA:26152]
  Evidence for the pathway: by sequence model

Pathway: riboflavin biosynthesis (cofactor biosynthesis) in Xanthomonas euvesicatoria pv. vesicatoria (strain 85-10) (Xanthomonas campestris pv. vesicatoria).
